EC 2.4.1.M15 (BRENDA)
MetaCyc pathways: Escherichia coli serotype O:104 O antigen biosynthesis; Escherichia coli serotype O:107 O antigen biosynthesis; Escherichia coli serotype O:117 O antigen biosynthesis; Escherichia coli serotype O:71/Salmonella enterica serotype O:28ac O antigen biosynthesis